Reaction: H+ + NADPH + O2 + Cholesterol <-> H2O + NADP+ + 24(S)-Hydroxycholesterol (SABIO-RK)
Pathways: Primary bile acid biosynthesis
KEGG Reaction: R07207
MetaNetX Reaction: MNXR145869

Homo sapiens: cholesterol 24-hydroxylase (EC 1.14.14.25), CYP46A1 (Q9Y6A2). Source: Broad substrate specificity of human cytochrome P450 46A1 which initiates cholesterol degradation in the brain (PMID 14640697).
  H+ + O2 + Cholesterol + NADPH => 24(S)-Hydroxycholesterol + H2O + NADP+; tissue brain; rate law Michaelis-Menten; recombinant; pH 7.2, 37 °C; concentration(unknown compound) 5e-07 M, concentration(NADPH) 0.001 M, Kd(Cholesterol) 8.8e-06 ± 1.51e-06 M, concentration(Cholesterol) 0 to 3e-05 M, kcat 0.0006667 ± 0.0001667 mol s^-1 mol^-1